# Fecosterol <=> Episterol
KEGG reaction R07497

## Equation
Fecosterol <=> Episterol

## Compounds
* Fecosterol (C04525, C28H46O)
* Episterol (C15777, C28H46O)

## Substrate-product pairs
* Fecosterol / Episterol (RC00911)

## Pathways
* Steroid biosynthesis (map00100)
* Metabolic pathways (map01100)
* Biosynthesis of secondary metabolites (map01110)

## Modules
* Ergocalciferol biosynthesis, FPP => ergosterol/ergocalciferol (M00102)

## Orthologs
* C-8 sterol isomerase (ERG2, K09829): budding yeast ERG2

## Cross-references
* RHEA: 33438
